pentose phosphate pathway (oxidative branch) I in an organism that the file does not name
Subsystem of OptFlux repository model iCyc792, a genome-scale metabolic model of an organism that the file does not name. It holds 1 reaction and 1 gene.
The model file names no subsystems; reactions are grouped by the subsystem or pathway that their identifiers have in BiGG, VMH, KEGG or MetaCyc, so a group may be only a fragment of its pathway.

1. D-Glucose-6-phosphate:NADP+ 1-oxoreductase (rxn00604), EC 1.1.1.49
   NADP + D-glucose-6-phosphate ⇌ H+ + NADPH + 6-phospho-D-glucono-1-5-lactone  (cytosol)
   Genes: PCC7424_1498